iSF_1195: Transport, Inner Membrane (part 2 of 2)
Organism: Shigella flexneri 2a str. 301
302 reactions and 203 genes.

158. KDO(2)-lipid IV A transport via ABC system (periplasm)
   ATP [cytosol] + H2O [cytosol] + KDO(2)-lipid IV(A) [cytosol] → ADP [cytosol] + H+ [cytosol] + KDO(2)-lipid IV(A) [periplasm] + Phosphate [cytosol]
   Genes: msbA [SF0910]

159. Lipoate transport via proton symport (periplasm)
   H+ [periplasm] + Lipoate [periplasm] → H+ [cytosol] + Lipoate [cytosol]

160. L-Lyxose transport via proton symport (periplasm)
   H+ [periplasm] + L-Lyxose [periplasm] → H+ [cytosol] + L-Lyxose [cytosol]
   Genes: SF3984

161. D-Malate transport via proton symport (2 H) (periplasm)
   2 H+ [periplasm] + D-Malate [periplasm] → 2 H+ [cytosol] + D-Malate [cytosol]
   Genes: dctA [SF3560]

162. Maltohexaose transport via ABC system (periplasm)
   ATP [cytosol] + H2O [cytosol] + Maltohexaose [periplasm] → ADP [cytosol] + H+ [cytosol] + Maltohexaose [cytosol] + Phosphate [cytosol]
   Genes: malE [SF4171] and malF [SF4172] and malG [SF4173] and malK [SF4170]

163. Maltopentaose transport via ABC system (periplasm)
   ATP [cytosol] + H2O [cytosol] + Maltopentaose [periplasm] → ADP [cytosol] + H+ [cytosol] + Maltopentaose [cytosol] + Phosphate [cytosol]
   Genes: malE [SF4171] and malF [SF4172] and malG [SF4173] and malK [SF4170]

164. Maltotriose transport via ABC system (periplasm), EC 3.6.3
   ATP [cytosol] + H2O [cytosol] + Maltotriose [periplasm] → ADP [cytosol] + H+ [cytosol] + Maltotriose [cytosol] + Phosphate [cytosol]
   Genes: malE [SF4171] and malF [SF4172] and malG [SF4173] and malK [SF4170]

165. Maltotetraose transport via ABC system (periplasm), EC 3.6.3
   ATP [cytosol] + H2O [cytosol] + Maltotetraose [periplasm] → ADP [cytosol] + H+ [cytosol] + Maltotetraose [cytosol] + Phosphate [cytosol]
   Genes: malE [SF4171] and malF [SF4172] and malG [SF4173] and malK [SF4170]

166. Maltose transport via ABC system (periplasm), EC 3.6.3.19
   ATP [cytosol] + H2O [cytosol] + Maltose [periplasm] → ADP [cytosol] + H+ [cytosol] + Maltose [cytosol] + Phosphate [cytosol]
   Genes: malE [SF4171] and malF [SF4172] and malG [SF4173] and malK [SF4170]

167. Mannitol transport via PEP:Pyr PTS (periplasm)
   D-Mannitol [periplasm] + Phosphoenolpyruvate [cytosol] → D-Mannitol 1-phosphate [cytosol] + Pyruvate [cytosol]
   Genes: mtlA [SF3633] and ptsH [SF2470] and ptsI [SF2471]

168. Manganese (Mn+2) transport in via proton symport (periplasm)
   H+ [periplasm] + Manganese [periplasm] → H+ [cytosol] + Manganese [cytosol]
   Genes: mntH [SF2457]

169. Maltose transport via PEP:Pyr PTS (periplasm)
   Maltose [periplasm] + Phosphoenolpyruvate [cytosol] → Maltose 6'-phosphate [cytosol] + Pyruvate [cytosol]
   Genes: crr [SF2472] and malX [SF1645] and ptsH [SF2470] and ptsI [SF2471]

170. Mannose-6-phosphate transport via phosphate antiport (periplasm)
   D-Mannose 6-phosphate [periplasm] + 2 Phosphate [cytosol] → D-Mannose 6-phosphate [cytosol] + 2 Phosphate [periplasm]
   Genes: uhpT [SF3795]

171. 2-O-alpha-mannosyl-D-glycerate transport via PEP:Pyr PTS (periplasm)
   2(alpha-D-Mannosyl)-D-glycerate [periplasm] + Phosphoenolpyruvate [cytosol] → 2(alpha-D-Mannosyl-6-phosphate)-D-glycerate [cytosol] + Pyruvate [cytosol]
   Genes: hrsA [SF0566] and ptsH [SF2470] and ptsI [SF2471]

172. D-mannose transport via PEP:Pyr PTS (periplasm)
   D-Mannose [periplasm] + Phosphoenolpyruvate [cytosol] → D-Mannose 6-phosphate [cytosol] + Pyruvate [cytosol]
   Genes: manX [SF1411] and manY [SF1410] and manZ [SF1409] and ptsH [SF2470] and ptsI [SF2471]

173. Methanesulfonate transport via ABC system (periplasm)
   ATP [cytosol] + H2O [cytosol] + Methanesulfonate [periplasm] → ADP [cytosol] + H+ [cytosol] + Methanesulfonate [cytosol] + Phosphate [cytosol]
   Genes: ycbO [SF0935] and ssuB [SF0930] and ssuC

174. Nicotinic acid uptake (periplasm)
   Nicotinate [periplasm] → Nicotinate [cytosol]

175. NMN permease (periplasm)
   NMN [periplasm] → NMN [cytosol]
   Genes: pnuC [SF0553]

176. NMN transport via NMN glycohydrolase (periplasm), EC 3.2.2.14
   H2O [cytosol] + NMN [periplasm] → H+ [cytosol] + Nicotinamide [cytosol] + Alpha-D-Ribose 5-phosphate [cytosol]

177. Methanol reversible transport via diffusion (periplasm)
   Methanol [periplasm] ⇌ Methanol [cytosol]
   Genes: none (spontaneous)

178. D-methionine transport via ABC system (periplasm)
   ATP [cytosol] + H2O [cytosol] + D-Methionine [periplasm] → ADP [cytosol] + H+ [cytosol] + D-Methionine [cytosol] + Phosphate [cytosol]
   Genes: yaeE [SF0189] and metN [SF0190] and metQ [SF0188]

179. Orotate transport via proton symport (2 H) (periplasm)
   2 H+ [periplasm] + Orotate [periplasm] → 2 H+ [cytosol] + Orotate [cytosol]
   Genes: dctA [SF3560]

180. Phosphatidate transport via ABC system (n-C12:0, periplasm)
   ATP [cytosol] + H2O [cytosol] + 1,2-didodecanoyl-sn-glycerol 3-phosphate [cytosol] → ADP [cytosol] + H+ [cytosol] + 1,2-didodecanoyl-sn-glycerol 3-phosphate [periplasm] + Phosphate [cytosol]
   Genes: msbA [SF0910]

181. Phosphatidate transport via ABC system (n-C14:0, periplasm)
   ATP [cytosol] + H2O [cytosol] + 1,2-ditetradecanoyl-sn-glycerol 3-phosphate [cytosol] → ADP [cytosol] + H+ [cytosol] + 1,2-ditetradecanoyl-sn-glycerol 3-phosphate [periplasm] + Phosphate [cytosol]
   Genes: msbA [SF0910]

182. Phosphatidate transport via ABC system (n-C14:1, periplasm)
   ATP [cytosol] + H2O [cytosol] + 1,2-ditetradec-7-enoyl-sn-glycerol 3-phosphate [cytosol] → ADP [cytosol] + H+ [cytosol] + 1,2-ditetradec-7-enoyl-sn-glycerol 3-phosphate [periplasm] + Phosphate [cytosol]
   Genes: msbA [SF0910]

183. Phosphatidate transport via ABC system (n-C16:0, periplasm)
   ATP [cytosol] + H2O [cytosol] + 1,2-dihexadecanoyl-sn-glycerol 3-phosphate [cytosol] → ADP [cytosol] + H+ [cytosol] + 1,2-dihexadecanoyl-sn-glycerol 3-phosphate [periplasm] + Phosphate [cytosol]
   Genes: msbA [SF0910]

184. Phosphatidate transport via ABC system (n-C16:1, periplasm)
   ATP [cytosol] + H2O [cytosol] + 1,2-dihexadec-9-enoyl-sn-glycerol 3-phosphate [cytosol] → ADP [cytosol] + H+ [cytosol] + 1,2-dihexadec-9-enoyl-sn-glycerol 3-phosphate [periplasm] + Phosphate [cytosol]
   Genes: msbA [SF0910]

185. Phosphatidate transport via ABC system (n-C18:0, periplasm)
   ATP [cytosol] + H2O [cytosol] + 1,2-dioctadecanoyl-sn-glycerol 3-phosphate [cytosol] → ADP [cytosol] + H+ [cytosol] + 1,2-dioctadecanoyl-sn-glycerol 3-phosphate [periplasm] + Phosphate [cytosol]
   Genes: msbA [SF0910]

186. Phosphatidate transport via ABC system (n-C18:1, periplasm)
   ATP [cytosol] + H2O [cytosol] + 1,2-dioctadec-11-enoyl-sn-glycerol 3-phosphate [cytosol] → ADP [cytosol] + H+ [cytosol] + 1,2-dioctadec-11-enoyl-sn-glycerol 3-phosphate [periplasm] + Phosphate [cytosol]
   Genes: msbA [SF0910]

187. Phenylacetaldehyde reversible transport via proton symport (periplasm)
   H+ [periplasm] + Phenylacetaldehyde [periplasm] ⇌ H+ [cytosol] + Phenylacetaldehyde [cytosol]

188. Phosphatidylglycerol transport via ABC system (n-C18:0, periplasm)
   ATP [cytosol] + H2O [cytosol] + Phosphatidylglycerol (dioctadecanoyl, n-C18:0) [cytosol] → ADP [cytosol] + H+ [cytosol] + Phosphatidylglycerol (dioctadecanoyl, n-C18:0) [periplasm] + Phosphate [cytosol]
   Genes: msbA [SF0910]

189. Phosphatidylglycerol transport via ABC system (n-C18:1, periplasm)
   ATP [cytosol] + H2O [cytosol] + Phosphatidylglycerol (dioctadec-11-enoyl, n-C18:1) [cytosol] → ADP [cytosol] + H+ [cytosol] + Phosphatidylglycerol (dioctadec-11-enoyl, n-C18:1) [periplasm] + Phosphate [cytosol]
   Genes: msbA [SF0910]

190. L-methionine S-oxide transport via ABC system (periplasm)
   ATP [cytosol] + H2O [cytosol] + L-Methionine Sulfoxide [periplasm] → ADP [cytosol] + H+ [cytosol] + L-Methionine Sulfoxide [cytosol] + Phosphate [cytosol]

191. Phosphatidylglycerophosphate transport via ABC system (n-C12:0, periplasm)
   ATP [cytosol] + H2O [cytosol] + Phosphatidylglycerophosphate (didodecanoyl, n-C12:0) [cytosol] → ADP [cytosol] + H+ [cytosol] + Phosphatidylglycerophosphate (didodecanoyl, n-C12:0) [periplasm] + Phosphate [cytosol]
   Genes: msbA [SF0910]

192. Phosphatidylglycerophosphate transport via ABC system (n-C14:0, periplasm)
   ATP [cytosol] + H2O [cytosol] + Phosphatidylglycerophosphate (ditetradecanoyl, n-C14:0) [cytosol] → ADP [cytosol] + H+ [cytosol] + Phosphatidylglycerophosphate (ditetradecanoyl, n-C14:0) [periplasm] + Phosphate [cytosol]
   Genes: msbA [SF0910]

193. Phosphatidylglycerophosphate transport via ABC system (n-C14:1, periplasm)
   ATP [cytosol] + H2O [cytosol] + Phosphatidylglycerophosphate (ditetradec-7-enoyl, n-C14:1) [cytosol] → ADP [cytosol] + H+ [cytosol] + Phosphatidylglycerophosphate (ditetradec-7-enoyl, n-C14:1) [periplasm] + Phosphate [cytosol]
   Genes: msbA [SF0910]

194. Phosphatidylglycerophosphate transport via ABC system (n-C16:0, periplasm)
   ATP [cytosol] + H2O [cytosol] + Phosphatidylglycerophosphate (dihexadecanoyl, n-C16:0) [cytosol] → ADP [cytosol] + H+ [cytosol] + Phosphatidylglycerophosphate (dihexadecanoyl, n-C16:0) [periplasm] + Phosphate [cytosol]
   Genes: msbA [SF0910]

195. Phosphatidylglycerophosphate transport via ABC system (n-C16:1, periplasm)
   ATP [cytosol] + H2O [cytosol] + Phosphatidylglycerophosphate (dihexadec-9-enoyl, n-C16:1) [cytosol] → ADP [cytosol] + H+ [cytosol] + Phosphatidylglycerophosphate (dihexadec-9-enoyl, n-C16:1) [periplasm] + Phosphate [cytosol]
   Genes: msbA [SF0910]

196. Phosphatidylglycerophosphate transport via ABC system (n-C18:0, periplasm)
   ATP [cytosol] + H2O [cytosol] + Phosphatidylglycerophosphate (dioctadecanoyl, n-C18:0) [cytosol] → ADP [cytosol] + H+ [cytosol] + Phosphatidylglycerophosphate (dioctadecanoyl, n-C18:0) [periplasm] + Phosphate [cytosol]
   Genes: msbA [SF0910]

197. Phosphatidylglycerophosphate transport via ABC system (n-C18:1, periplasm)
   ATP [cytosol] + H2O [cytosol] + Phosphatidylglycerophosphate (dioctadec-11-enoyl, n-C18:1) [cytosol] → ADP [cytosol] + H+ [cytosol] + Phosphatidylglycerophosphate (dioctadec-11-enoyl, n-C18:1) [periplasm] + Phosphate [cytosol]
   Genes: msbA [SF0910]

198. L-methionine R-oxide transport via ABC system (periplasm)
   ATP [cytosol] + H2O [cytosol] + L-methionine-R-sulfoxide [periplasm] → ADP [cytosol] + H+ [cytosol] + L-methionine-R-sulfoxide [cytosol] + Phosphate [cytosol]

199. Phosphatidylethanolamine transport via ABC system (n-C12:0, periplasm)
   ATP [cytosol] + H2O [cytosol] + Phosphatidylethanolamine (didodecanoyl, n-C12:0) [cytosol] → ADP [cytosol] + H+ [cytosol] + Phosphatidylethanolamine (didodecanoyl, n-C12:0) [periplasm] + Phosphate [cytosol]
   Genes: msbA [SF0910]

200. Phosphatidylethanolamine transport via ABC system (n-C14:0, periplasm)
   ATP [cytosol] + H2O [cytosol] + Phosphatidylethanolamine (ditetradecanoyl, n-C14:0) [cytosol] → ADP [cytosol] + H+ [cytosol] + Phosphatidylethanolamine (ditetradecanoyl, n-C14:0) [periplasm] + Phosphate [cytosol]
   Genes: msbA [SF0910]

201. Phosphatidylethanolamine transport via ABC system (n-C14:1, periplasm)
   ATP [cytosol] + H2O [cytosol] + Phosphatidylethanolamine (ditetradec-7-enoyl, n-C14:1) [cytosol] → ADP [cytosol] + H+ [cytosol] + Phosphatidylethanolamine (ditetradec-7-enoyl, n-C14:1) [periplasm] + Phosphate [cytosol]
   Genes: msbA [SF0910]

202. Phosphatidylethanolamine transport via ABC system (n-C16:0, periplasm)
   ATP [cytosol] + H2O [cytosol] + Phosphatidylethanolamine (dihexadecanoyl, n-C16:0) [cytosol] → ADP [cytosol] + H+ [cytosol] + Phosphatidylethanolamine (dihexadecanoyl, n-C16:0) [periplasm] + Phosphate [cytosol]
   Genes: msbA [SF0910]

203. Phosphatidylethanolamine transport via ABC system (n-C16:1, periplasm)
   ATP [cytosol] + H2O [cytosol] + Phosphatidylethanolamine (dihexadec-9enoyl, n-C16:1) [cytosol] → ADP [cytosol] + H+ [cytosol] + Phosphatidylethanolamine (dihexadec-9enoyl, n-C16:1) [periplasm] + Phosphate [cytosol]
   Genes: msbA [SF0910]

204. Phosphatidylethanolamine transport via ABC system (n-C18:0, periplasm)
   ATP [cytosol] + H2O [cytosol] + Phosphatidylethanolamine (dioctadecanoyl, n-C18:0) [cytosol] → ADP [cytosol] + H+ [cytosol] + Phosphatidylethanolamine (dioctadecanoyl, n-C18:0) [periplasm] + Phosphate [cytosol]
   Genes: msbA [SF0910]

205. Phosphatidylethanolamine transport via ABC system (n-C18:1, periplasm)
   ATP [cytosol] + H2O [cytosol] + Phosphatidylethanolamine (dioctadec-11-enoyl, n-C18:1) [cytosol] → ADP [cytosol] + H+ [cytosol] + Phosphatidylethanolamine (dioctadec-11-enoyl, n-C18:1) [periplasm] + Phosphate [cytosol]
   Genes: msbA [SF0910]

206. Phosphatidylglycerol transport via ABC system (n-C12:0, periplasm)
   ATP [cytosol] + H2O [cytosol] + Phosphatidylglycerol (didodecanoyl, n-C12:0) [cytosol] → ADP [cytosol] + H+ [cytosol] + Phosphatidylglycerol (didodecanoyl, n-C12:0) [periplasm] + Phosphate [cytosol]
   Genes: msbA [SF0910]

207. Protoheme transport via ABC system (periplasm), EC 3.6.3.41
   ATP [cytosol] + H2O [cytosol] + Protoheme [cytosol] → ADP [cytosol] + H+ [cytosol] + Protoheme [periplasm] + Phosphate [cytosol]
   Genes: ccmA [SF2285] and ccmB [SF2284] and ccmC [SF2283] and ccmD [SF2282] and ccmE [SF2281]

208. Phosphatidylglycerol transport via ABC system (n-C14:0, periplasm)
   ATP [cytosol] + H2O [cytosol] + Phosphatidylglycerol (ditetradecanoyl, n-C14:0) [cytosol] → ADP [cytosol] + H+ [cytosol] + Phosphatidylglycerol (ditetradecanoyl, n-C14:0) [periplasm] + Phosphate [cytosol]
   Genes: msbA [SF0910]

209. Phosphatidylglycerol transport via ABC system (n-C14:1, periplasm)
   ATP [cytosol] + H2O [cytosol] + Phosphatidylglycerol (ditetradec-7-enoyl, n-C14:1) [cytosol] → ADP [cytosol] + H+ [cytosol] + Phosphatidylglycerol (ditetradec-7-enoyl, n-C14:1) [periplasm] + Phosphate [cytosol]
   Genes: msbA [SF0910]

210. Phosphatidylglycerol transport via ABC system (n-C16:0, periplasm)
   ATP [cytosol] + H2O [cytosol] + Phosphatidylglycerol (dihexadecanoyl, n-C16:0) [cytosol] → ADP [cytosol] + H+ [cytosol] + Phosphatidylglycerol (dihexadecanoyl, n-C16:0) [periplasm] + Phosphate [cytosol]
   Genes: msbA [SF0910]

211. Phosphatidylglycerol transport via ABC system (n-C16:1, periplasm)
   ATP [cytosol] + H2O [cytosol] + Phosphatidylglycerol (dihexadec-9-enoyl, n-C16:1) [cytosol] → ADP [cytosol] + H+ [cytosol] + Phosphatidylglycerol (dihexadec-9-enoyl, n-C16:1) [periplasm] + Phosphate [cytosol]
   Genes: msbA [SF0910]

212. L-phenylalanine reversible transport via proton symport (periplasm)
   H+ [periplasm] + L-Phenylalanine [periplasm] ⇌ H+ [cytosol] + L-Phenylalanine [cytosol]
   Genes: yddG [SF1752] or aroP [SF0109] or pheP [SF0482]

213. L-methionine transport via ABC system (periplasm)
   ATP [cytosol] + H2O [cytosol] + L-Methionine [periplasm] → ADP [cytosol] + H+ [cytosol] + L-Methionine [cytosol] + Phosphate [cytosol]
   Genes: yaeE [SF0189] and metN [SF0190] and metQ [SF0188]

214. L-Prolinylglycine (Pro-Gly) transport via ABC system (periplasm)
   ATP [cytosol] + H2O [cytosol] + L-Prolinylglycine [periplasm] → ADP [cytosol] + H+ [cytosol] + Phosphate [cytosol] + L-Prolinylglycine [cytosol]
   Genes: dppA [SF3579] and dppB [SF3578] and dppC [SF3577] and dppD [SF3576] and dppF [SF3575]

215. L-proline transport via ABC system (periplasm)
   ATP [cytosol] + H2O [cytosol] + L-Proline [periplasm] → ADP [cytosol] + H+ [cytosol] + Phosphate [cytosol] + L-Proline [cytosol]
   Genes: proV [SF2705] and proW [SF2706] and proX [SF2707]

216. L-proline reversible transport via proton symport (periplasm)
   H+ [periplasm] + L-Proline [periplasm] ⇌ H+ [cytosol] + L-Proline [cytosol]
   Genes: proP [SF4112]

217. Pantothenate sodium symporter (periplasm)
   Sodium [periplasm] + (R)-Pantothenate [periplasm] → Sodium [cytosol] + (R)-Pantothenate [cytosol]
   Genes: panF [SF3296]

218. Psicoselysine transport via proton symport (periplasm)
   H+ [periplasm] + Psicoselysine [periplasm] → H+ [cytosol] + Psicoselysine [cytosol]
   Genes: frlA

219. Propanal transport via channel (periplasm)
   Propanal [cytosol] ⇌ Propanal [periplasm]

220. Putrescine transport via ABC system (periplasm), EC 3.6.3.31
   ATP [cytosol] + H2O [cytosol] + Putrescine [periplasm] → ADP [cytosol] + H+ [cytosol] + Phosphate [cytosol] + Putrescine [cytosol]
   Genes: (potF [SF0808] and potG [SF0809] and potH [SF0810] and potI [SF0811]) or (potA [SF1128] and potB [SF1127] and potC [SF1126] and potD [SF1125])

221. Putrescine/ornithine antiporter (periplasm)
   Ornithine [cytosol] + Putrescine [periplasm] ⇌ Ornithine [periplasm] + Putrescine [cytosol]
   Genes: potE [SF0604]

222. Arginine/ornithine antiporter (periplasm)
   L-Arginine [periplasm] + Ornithine [cytosol] ⇌ L-Arginine [cytosol] + Ornithine [periplasm]
   Genes: SF1626

223. Arginine/agmatine antiport (periplasm)
   Agmatine [cytosol] + L-Arginine [periplasm] ⇌ Agmatine [periplasm] + L-Arginine [cytosol]
   Genes: yjdE [SF4108]

224. L-arginine transport out via proton antiport (cytoplasm to periplasm)
   L-Arginine [cytosol] + H+ [periplasm] → L-Arginine [periplasm] + H+ [cytosol]
   Genes: yggA [SF2908]

225. L-arginine transport via ABC system (periplasm), EC 3.6.3.21
   L-Arginine [periplasm] + ATP [cytosol] + H2O [cytosol] → ADP [cytosol] + L-Arginine [cytosol] + H+ [cytosol] + Phosphate [cytosol]
   Genes: (argT [SF2386] and hisM [SF2383] and hisP [SF2382] and hisQ [SF2384]) or (artI [SF0817] and artJ [SF0814] and artM [SF0815] and artP [SF0818] and artQ [SF0816])

226. Ornithine transport via ABC system (periplasm), EC 3.6.3.21
   ATP [cytosol] + H2O [cytosol] + Ornithine [periplasm] → ADP [cytosol] + H+ [cytosol] + Ornithine [cytosol] + Phosphate [cytosol]
   Genes: argT [SF2386] and hisM [SF2383] and hisP [SF2382] and hisQ [SF2384]

227. 3-phenylpropionate transport via proton symport, reversible (periplasm)
   H+ [periplasm] + Phenylpropanoate [periplasm] ⇌ H+ [cytosol] + Phenylpropanoate [cytosol]
   Genes: hcaT [SF2583]

228. Putrescine transport in via proton symport
   H+ [periplasm] + Putrescine [periplasm] → H+ [cytosol] + Putrescine [cytosol]
   Genes: ycjJ [SF1301] or potE [SF0604]

229. Quinate transport (periplasm)
   Quinate [periplasm] ⇌ Quinate [cytosol]

230. Pyridoxamine import
   Pyridoxamine [periplasm] → Pyridoxamine [cytosol]

231. Pyridoxine import
   Pyridoxine [periplasm] → Pyridoxine [cytosol]

232. Pyridoxal import
   Pyridoxal [periplasm] → Pyridoxal [cytosol]

233. D-ribose transport via ABC system (periplasm), EC 3.6.3.17
   ATP [cytosol] + H2O [cytosol] + D-Ribose [periplasm] → ADP [cytosol] + H+ [cytosol] + Phosphate [cytosol] + D-Ribose [cytosol]
   Genes: SF4260 and SF4263 and ytfR [SF4262] and ytfT [SF4261]

234. L-rhamnose transport via proton symport (periplasm)
   H+ [periplasm] + L-Rhamnose [periplasm] → H+ [cytosol] + L-Rhamnose [cytosol]
   Genes: SF3984

235. L-serine reversible transport via proton symport (periplasm)
   H+ [periplasm] + L-Serine [periplasm] ⇌ H+ [cytosol] + L-Serine [cytosol]
   Genes: sdaC [SF2810] or tdcC [SF3156]

236. L-serine via sodium symport (periplasm)
   Sodium [periplasm] + L-Serine [periplasm] → Sodium [cytosol] + L-Serine [cytosol]
   Genes: ygjU [SF3129]

237. Sucrose transport via PEP:Pyr  (periplasm)
   Phosphoenolpyruvate [cytosol] + Sucrose [periplasm] → Pyruvate [cytosol] + Sucrose 6-phosphate [cytosol]
   Genes: crr [SF2472] and murP [SF2483] and ptsH [SF2470] and ptsI [SF2471]

238. Sulfoacetate transport via ABC system (periplasm)
   ATP [cytosol] + H2O [cytosol] + Sulfoacetate [periplasm] → ADP [cytosol] + H+ [cytosol] + Phosphate [cytosol] + Sulfoacetate [cytosol]
   Genes: ycbO [SF0935] and ssuB [SF0930] and ssuC

239. Shikimate transport in via proton symport (periplasm)
   H+ [periplasm] + Shikimate [periplasm] → H+ [cytosol] + Shikimate [cytosol]
   Genes: shiA [SF3699]

240. D-tartrate transport via proton symport (3 H) (periplasm)
   3 H+ [periplasm] + D-tartrate [periplasm] → 3 H+ [cytosol] + D-tartrate [cytosol]
   Genes: dcuB [SF4100]

241. Taurine transport via ABC system (periplasm), EC 3.6.3.36
   ATP [cytosol] + H2O [cytosol] + Taurine [periplasm] → ADP [cytosol] + H+ [cytosol] + Phosphate [cytosol] + Taurine [cytosol]
   Genes: tauA [SF0253] and tauB [SF0252] and tauC [SF0251]

242. Thiol:disulfide reductase (DsbC)
   Protein disulfide isomerase II (oxidized) [periplasm] + Fused thiol:disulfide interchange protein (reduced) [cytosol] → Protein disulfide isomerase II (reduced) [periplasm] + Fused thiol:disulfide interchange protein (oxidized) [cytosol]
   Genes: dsbC [SF2879] and dipZ [SF4290]

243. Thiol:disulfide reductase (DsbG)
   Fused thiol:disulfide interchange protein (reduced) [cytosol] + Periplasmic disulfide isomerase/thiol-disulphide oxidase (oxidized) [periplasm] → Fused thiol:disulfide interchange protein (oxidized) [cytosol] + Periplasmic disulfide isomerase/thiol-disulphide oxidase (reduced) [periplasm]
   Genes: dipZ [SF4290] and dsbG [SF0523]

244. Thymidine transport in via proton symport (periplasm)
   H+ [periplasm] + Thymidine [periplasm] → H+ [cytosol] + Thymidine [cytosol]
   Genes: nupC [SF2458] or nupG [SF2961]

245. Thiamine transport via ABC system (periplasm)
   ATP [cytosol] + H2O [cytosol] + Thiamin [periplasm] → ADP [cytosol] + H+ [cytosol] + Phosphate [cytosol] + Thiamin [cytosol]
   Genes: tbpA [SF0063] and thiP [SF0062] and thiQ [SF0061]

246. Trehalose transport via PEP:Pyr PTS (periplasm), EC 2.7.1.69
   Phosphoenolpyruvate [cytosol] + Trehalose [periplasm] → Pyruvate [cytosol] + Alpha,alpha'-Trehalose 6-phosphate [cytosol]
   Genes: crr [SF2472] and ptsH [SF2470] and ptsI [SF2471] and treB [SF4250]

247. Thymine transport out via proton antiport (periplasm)
   H+ [periplasm] + Thymine [cytosol] → H+ [cytosol] + Thymine [periplasm]

248. L-tryptophan reversible transport via proton symport (periplasm)
   H+ [periplasm] + L-Tryptophan [periplasm] ⇌ H+ [cytosol] + L-Tryptophan [cytosol]
   Genes: mtr [SF3202] or tnaB [SF3753] or yddG [SF1752] or aroP [SF0109]

249. L-tyrosine reversible transport via proton symport (periplasm)
   H+ [periplasm] + L-Tyrosine [periplasm] ⇌ H+ [cytosol] + L-Tyrosine [cytosol]
   Genes: yddG [SF1752] or tyrP [SF1953] or aroP [SF0109] or pheP [SF0482]

250. Uracil transport in via proton symport (periplasm)
   H+ [periplasm] + Uracil [periplasm] → H+ [cytosol] + Uracil [cytosol]
   Genes: uraA [SF2541]

251. Uracil transport in via proton symport (periplasm)
   H+ [periplasm] + Uracil [periplasm] ⇌ H+ [cytosol] + Uracil [cytosol]
   Genes: ycdG [SF1009]

252. D-xylose transport via ABC system (periplasm)
   ATP [cytosol] + H2O [cytosol] + D-Xylose [periplasm] → ADP [cytosol] + H+ [cytosol] + Phosphate [cytosol] + D-Xylose [cytosol]
   Genes: xylF [SF3610] and xylG [SF3611] and xylH [SF3612]

253. Urea transport via facilitate diffusion (periplasm)
   Urea [periplasm] ⇌ Urea [cytosol]
   Genes: SF4005

254. D-xylose transport in via proton symport (periplasm)
   H+ [periplasm] + D-Xylose [periplasm] → H+ [cytosol] + D-Xylose [cytosol]
   Genes: xylE [SF4174]

255. Uridine transport in via proton symport (periplasm)
   H+ [periplasm] + Uridine [periplasm] → H+ [cytosol] + Uridine [cytosol]
   Genes: nupC [SF2458] or nupG [SF2961]

256. L-valine transport via ABC system (periplasm)
   ATP [cytosol] + H2O [cytosol] + L-Valine [periplasm] → ADP [cytosol] + H+ [cytosol] + Phosphate [cytosol] + L-Valine [cytosol]
   Genes: livF [SF3472] and livG [SF3473] and livH [SF3475] and livJ [SF3478] and livM [SF3474]

257. L-valine reversible transport via proton symport (periplasm)
   H+ [periplasm] + L-Valine [periplasm] ⇌ H+ [cytosol] + L-Valine [cytosol]
   Genes: brnQ [SF0338] or (ygaH [SF2710] and SF2709)

258. Hexanoate transport via proton symport, reversible (periplasm)
   H+ [periplasm] + Hexanoate (n-C6:0) [periplasm] ⇌ H+ [cytosol] + Hexanoate (n-C6:0) [cytosol]

259. Xanthine transport in via proton symport (periplasm)
   H+ [periplasm] + Xanthine [periplasm] → H+ [cytosol] + Xanthine [cytosol]
   Genes: yicE [SF3694]

260. Xanthine reversible transport (periplasm)
   Xanthine [periplasm] ⇌ Xanthine [cytosol]

261. 4-hydroxy-L-threonine transport
   4-Hydroxy-L-threonine [periplasm] + H+ [periplasm] ⇌ 4-Hydroxy-L-threonine [cytosol] + H+ [cytosol]
   Genes: tdcC [SF3156]

262. N-Acetyl-D-galactosamine transport via PEP:Pyr PTS  (periplasm)
   N-Acetyl-D-galactosamine [periplasm] + Phosphoenolpyruvate [cytosol] → N Acetyl D galactosamine 6 phosphate [cytosol] + Pyruvate [cytosol]
   Genes: agaV [SF3168] and agaW [SF3169] and agaE [SF3170] and agaF [SF3171] and agaA [SF3172]

263. 1-deoxy-d-xyluose transport
   1-deoxy-D-xylulose [periplasm] + H+ [periplasm] → 1-deoxy-D-xylulose [cytosol] + H+ [cytosol]

264. L-arabinose transport via proton symport (periplasm)
   L-Arabinose [periplasm] + H+ [periplasm] ⇌ L-Arabinose [cytosol] + H+ [cytosol]
   Genes: araE [SF2851]

265. L-arabinose transport via proton antiport (periplasm)
   L-Arabinose [cytosol] + H+ [periplasm] → L-Arabinose [periplasm] + H+ [cytosol]
   Genes: SF1566

266. Lysine/Cadaverine antiporter (periplasm)
   1,5-Diaminopentane [cytosol] + H+ [periplasm] + L-Lysine [periplasm] → 1,5-Diaminopentane [periplasm] + H+ [cytosol] + L-Lysine [cytosol]
   Genes: SF4286

267. L-lysine transport out via proton antiport (cytoplasm to periplasm)
   H+ [periplasm] + L-Lysine [cytosol] → H+ [cytosol] + L-Lysine [periplasm]
   Genes: yggA [SF2908]

268. L-lysine transport via ABC system (periplasm), EC 3.6.3.21
   ATP [cytosol] + H2O [cytosol] + L-Lysine [periplasm] → ADP [cytosol] + H+ [cytosol] + L-Lysine [cytosol] + Phosphate [cytosol]
   Genes: argT [SF2386] and hisM [SF2383] and hisP [SF2382] and hisQ [SF2384]

269. L-lysine transport in via proton symport (periplasm)
   H+ [periplasm] + L-Lysine [periplasm] → H+ [cytosol] + L-Lysine [cytosol]
   Genes: lysP [SF2241]

270. Citrate transport out via proton antiport (periplasm)
   Citrate [cytosol] + H+ [periplasm] → Citrate [periplasm] + H+ [cytosol]

271. Citrate transport via succinate antiport (periplasm)
   Citrate [periplasm] + Succinate [cytosol] → Citrate [cytosol] + Succinate [periplasm]
   Genes: citT

272. Succinate transport via proton symport (2 H) (periplasm)
   2 H+ [periplasm] + Succinate [periplasm] → 2 H+ [cytosol] + Succinate [cytosol]
   Genes: dctA [SF3560]

273. Succinate transport out via proton antiport (periplasm)
   H+ [periplasm] + Succinate [cytosol] → H+ [cytosol] + Succinate [periplasm]

274. Succintate transport via proton symport (3 H) (periplasm)
   3 H+ [periplasm] + Succinate [periplasm] → 3 H+ [cytosol] + Succinate [cytosol]
   Genes: dcuB [SF4100] or dcuA [SF4292]

275. Succinate:fumarate antiporter (periplasm)
   Fumarate [periplasm] + Succinate [cytosol] → Fumarate [cytosol] + Succinate [periplasm]
   Genes: dcuB [SF4100] or dcuC [SF0659] or dcuA [SF4292] Closed in the default model.

276. Tartrate/succinate antiporter (periplasm)
   Succinate [cytosol] + L-tartrate [periplasm] ⇌ Succinate [periplasm] + L-tartrate [cytosol]
   Genes: ygjE [SF3104]

277. Succinate:malate antiporter (periplasm)
   L-Malate [periplasm] + Succinate [cytosol] → L-Malate [cytosol] + Succinate [periplasm]
   Genes: dcuA [SF4292] or dcuB [SF4100] or dcuC [SF0659] Closed in the default model.

278. L-malate transport out via proton antiport (periplasm)
   H+ [periplasm] + L-Malate [cytosol] → H+ [cytosol] + L-Malate [periplasm]

279. Malate transport via proton symport (2 H) (periplasm)
   2 H+ [periplasm] + L-Malate [periplasm] → 2 H+ [cytosol] + L-Malate [cytosol]
   Genes: dctA [SF3560]

280. Malate transport via proton symport (3 H) (periplasm)
   3 H+ [periplasm] + L-Malate [periplasm] → 3 H+ [cytosol] + L-Malate [cytosol]
   Genes: dcuB [SF4100] or dcuA [SF4292]

281. Succinate:D-tartrate antiporter (periplasm)
   Succinate [cytosol] + D-tartrate [periplasm] → Succinate [periplasm] + D-tartrate [cytosol]
   Genes: dcuB [SF4100] Closed in the default model.

282. Succinate:aspartate antiporter (periplasm)
   L-Aspartate [periplasm] + Succinate [cytosol] → L-Aspartate [cytosol] + Succinate [periplasm]
   Genes: dcuA [SF4292] or dcuB [SF4100] or dcuC [SF0659] Closed in the default model.

283. D-carnitine transport via ABC system (periplasm)
   ATP [cytosol] + D-Carnitine [periplasm] + H2O [cytosol] → ADP [cytosol] + D-Carnitine [cytosol] + H+ [cytosol] + Phosphate [cytosol]
   Genes: proV [SF2705] and proW [SF2706] and proX [SF2707]

284. D-carnitine outward transport (H+ antiport)
   D-Carnitine [periplasm] + H+ [periplasm] ⇌ D-Carnitine [cytosol] + H+ [cytosol]
   Genes: proP [SF4112]

285. L-carnitine/D-carnitine antiporter (periplasm)
   D-Carnitine [cytosol] + L-Carnitine [periplasm] → D-Carnitine [periplasm] + L-Carnitine [cytosol]
   Genes: caiT [SF0037]

286. L-cysteine export via ABC system (cytoplasm to periplasm), EC 3.6.3.21
   ATP [cytosol] + L-Cysteine [cytosol] + H2O [cytosol] → ADP [cytosol] + L-Cysteine [periplasm] + H+ [cytosol] + Phosphate [cytosol]
   Genes: cydC [SF0845] and cydD [SF0846]

287. L-cysteine uptake via ABC system (periplasm), EC 3.6.3.21
   ATP [cytosol] + L-Cysteine [periplasm] + H2O [cytosol] → ADP [cytosol] + L-Cysteine [cytosol] + H+ [cytosol] + Phosphate [cytosol]

288. L-cysteine export via facilitated transport
   L-Cysteine [cytosol] → L-Cysteine [periplasm]
   Genes: yfiK [SF2640] or ydeD [SF1561]

289. Formate transport via proton symport (uptake only, periplasm)
   Formate [periplasm] + H+ [periplasm] → Formate [cytosol] + H+ [cytosol]
   Genes: focA [SF0899]

290. Formate transport via diffusion (cytoplasm to periplasm)
   Formate [cytosol] → Formate [periplasm]
   Genes: focA [SF0899]

291. Glutathione export via ABC system (cytoplasm to periplasm)
   ATP [cytosol] + Reduced glutathione [cytosol] + H2O [cytosol] → ADP [cytosol] + Reduced glutathione [periplasm] + H+ [cytosol] + Phosphate [cytosol]
   Genes: cydC [SF0845] and cydD [SF0846]

292. Reduced glutathione via ABC system (periplasm)
   ATP [cytosol] + Reduced glutathione [periplasm] + H2O [cytosol] → ADP [cytosol] + Reduced glutathione [cytosol] + H+ [cytosol] + Phosphate [cytosol]
   Genes: SF0779 and SF0780 and SF0781 and SF0782

293. Melibiose transport in via symport (periplasm)
   H+ [periplasm] + Melibiose [periplasm] → H+ [cytosol] + Melibiose [cytosol]
   Genes: melB [SF4103]

294. Melibiose transport in via antiport (periplasm)
   H+ [periplasm] + Melibiose [cytosol] → H+ [cytosol] + Melibiose [periplasm]
   Genes: SF1566

295. Spermidine transport via ABC system (periplasm), EC 3.6.3.31
   ATP [cytosol] + H2O [cytosol] + Spermidine [periplasm] → ADP [cytosol] + H+ [cytosol] + Phosphate [cytosol] + Spermidine [cytosol]
   Genes: potA [SF1128] and potB [SF1127] and potC [SF1126] and potD [SF1125]

296. Spermidine transport out via proton antiport (periplasm)
   H+ [periplasm] + Spermidine [cytosol] → H+ [cytosol] + Spermidine [periplasm]
   Genes: SF1620 and SF1621

297. L-threonine transport via ABC system (periplasm)
   ATP [cytosol] + H2O [cytosol] + L-Threonine [periplasm] → ADP [cytosol] + H+ [cytosol] + Phosphate [cytosol] + L-Threonine [cytosol]
   Genes: livF [SF3472] and livG [SF3473] and livH [SF3475] and livJ [SF3478] and livM [SF3474]

298. L-threonine efflux transport via proton antiport (periplasm)
   H+ [periplasm] + L-Threonine [cytosol] → H+ [cytosol] + L-Threonine [periplasm]
   Genes: ybiF [SF0764] or yigJ [SF3901]

299. L-threonine reversible transport via proton symport (periplasm)
   H+ [periplasm] + L-Threonine [periplasm] ⇌ H+ [cytosol] + L-Threonine [cytosol]
   Genes: tdcC [SF3156]

300. L-threonine  via sodium symport (periplasm)
   Sodium [periplasm] + L-Threonine [periplasm] → Sodium [cytosol] + L-Threonine [cytosol]
   Genes: ygjU [SF3129]

301. D-arabinose transport via proton symport (periplasm)
   D Arabinose [periplasm] + H+ [periplasm] ⇌ D Arabinose [cytosol] + H+ [cytosol]
   Genes: araE [SF2851]

302. D-arabinose transport via proton antiport (periplasm)
   D Arabinose [cytosol] + H+ [periplasm] → D Arabinose [periplasm] + H+ [cytosol]
   Genes: SF1566